# glioma
Organism: Homo sapiens
Source: CancerGeneCensus, tumour types somatic

Members (6):
- CASP9, FKBP9, H3-3A, H3C11, MGMT, RAP1B